One subsystem of OptFlux repository model iLB1027, a genome-scale metabolic model of an organism that the file does not name: 11 reactions and 44 genes.
The model file names no subsystems; reactions are grouped by the subsystem or pathway that their identifiers have in BiGG, VMH, KEGG or MetaCyc, so a group may be only a fragment of its pathway.

1. Superoxide formation
   Ubiquinol-9 + 2 Oxygen → Ubiquinone-9 + 2 Superoxide  (mitochondrion)

2. Superoxide dismutase
   2 Superoxide → Oxygen + Hydrogen peroxide  (mitochondrion)
   Genes: G_306882

3. Succinate-Q oxidoreductase Complex II
   Fumarate + Ubiquinol-9 ⇌ Succinate + Ubiquinone-9  (mitochondrion)
   Genes: ((G_311595 and G_311092) and G_311742) and G_307639

4. Alternative oxidase, mitochondria
   2 Ubiquinol-9 + Oxygen → 2 Ubiquinone-9 + 2 H2O  (mitochondrion)
   Genes: G_304129

5. NAD(P) transhydrogenase (AB-specific), EC 1.6.1.1
   NAD+ + NADPH → NADP+ + NADH  (cytoplasm)
   Genes: G_Phatr_10581

6. NAD(P) transhydrogenase (AB-specific), EC 1.6.1.1
   H+ [cytoplasm] + NADH [mitochondrion] + NADP+ [mitochondrion] → NADPH [mitochondrion] + NAD+ [mitochondrion] + H+ [mitochondrion]
   Genes: (G_309300 and G_301531) or G_311549

7. Inorganic diphosphatase
   H2O + Diphosphate → H+ + 2 Phosphate  (chloroplast)
   Genes: G_302528

8. NADH-ubiquinone oxidoreductase
   NADH [mitochondrion] + Ubiquinone-9 [mitochondrion] + 5 H+ [mitochondrion] → 4 H+ [cytoplasm] + Ubiquinol-9 [mitochondrion] + NAD+ [mitochondrion]
   Genes: ((((((((((((((((((((G_306553 and G_305013) and G_305499) and G_301452) and G_500170) and G_500171) and G_500174) and G_500177) and G_500180) and G_500181) and G_500204) and G_500217) and G_500219) and G_500220) and G_500226) and G_304954) and G_300355) and G_309899) and G_301636) and G_300769) and G_303798) and G_305773

9. Electron transfer flavoprotein-ubiquinone oxidoreductase
   Ubiquinone-9 + FADH2, reduced → Ubiquinol-9 + FAD, oxidized  (mitochondrion)
   Genes: (G_308893 and G_308056) and G_302848

10. Cytochrome c peroxidase, mitochondrial
   2 Ferrocytochrome c + Hydrogen peroxide + 2 H+ → 2 Ferricytochrome c + 2 H2O  (mitochondrion)
   Genes: G_302104 or G_306173

11. Ubiquinol-cytochrome c oxidoreductase Complex III
   2 Ferricytochrome c [mitochondrion] + Ubiquinol-9 [mitochondrion] → 2 H+ [cytoplasm] + 2 Ferrocytochrome c [mitochondrion] + Ubiquinone-9 [mitochondrion]
   Genes: ((((G_301852 and G_308095) and G_500221) and G_306416) and G_310398) or ((((G_301852 and G_308095) and G_500221) and G_306416) and G_305786)

Genes: G_311595, G_311092, G_311742, G_307639, G_304129, G_Phatr_10581, G_309300, G_301531, G_311549, G_302528, G_302104, G_306173, G_306882, G_306553, G_305013, G_305499, G_301452, G_500170, G_500171, G_500174, G_500177, G_500180, G_500181, G_500204, G_500217, G_500219, G_500220, G_500226, G_304954, G_300355, G_309899, G_301636, G_300769, G_303798, G_305773, G_308893, G_308056, G_302848, G_301852, G_308095, G_500221, G_306416, G_310398, G_305786

Subsystem: Oxidative Phosphorylation